SHMT2 (Homo sapiens): relations recorded in HumanCyc
Pathway Commons derived these pairs by rule from the database's reactions. Any PMIDs belong to those reactions, and may not test the pair.

SHMT2 catalyses a step that follows the step catalysed by AGXT [PMID 6783036, 8999870]; AGXT2 [PMID 2158891, 8505317, 8611185, 8999870, 9038835, 9783918 and 3 more]; ANPEP [PMID 8999870]; ATIC [PMID 8999870, 9378707]; CBS [PMID 8999870, 19531479]; CNDP2 [PMID 8999870, 19346245]; DPEP1 [PMID 6293969, 8999870]; DPEP2 [PMID 8999870, 12738806]; GART [PMID 8999870, 12450384]; PIPOX [PMID 8505317, 8611185, 8999870, 9038835, 10444331, 10642506]; PTDSS2 [PMID 8999870, 19014349]; SLC1A4 [PMID 8999870]; SLC36A1 [PMID 8999870, 12809675]; SLC38A5 [PMID 8999870]; SLC6A18 [PMID 8999870, 19478081]; SLC6A5 [PMID 8999870]; SLC6A9 [PMID 8999870].
SHMT2 catalyses a step that precedes the step catalysed by AGXT [PMID 6783036, 8999870]; ALAS1 [PMID 627563, 2095458, 2263504, 8505317, 8611185, 8999870 and 1 more]; ALAS2 [PMID 627563, 2095458, 2263504, 8505317, 8611185, 8999870 and 1 more]; BAAT [PMID 8999870]; CBS [PMID 681363, 8999870, 19531479]; FTCD [PMID 8999870, 12815595]; GARS1 [PMID 8999870]; GART [PMID 2183217, 8999870]; GATM [PMID 3800397, 8999870]; GCAT [PMID 627563, 2263504, 8505317, 8611185, 8999870, 9038835 and 1 more]; GLYAT [PMID 627563, 657530, 3707752, 8505317, 8611185, 8999870 and 4 more]; GLYATL1 [PMID 8999870]; GLYATL2 [PMID 8999870]; GNMT [PMID 8999870]; GSS [PMID 447639, 7646467, 8999870]; GTPBP3 [PMID 8999870, 12011058, 12370316]; MTHFD2 [PMID 8218174, 8505317, 8611185, 8999870, 9038835, 12937168 and 1 more]; MTHFD2L [PMID 8999870, 21163947]; MTO1 [PMID 8999870, 12011058, 12370316]; PTDSS1 [PMID 8999870, 19014349]; PTDSS2 [PMID 8999870, 19014349]; SARS1 [PMID 8999870]; SARS2 [PMID 8999870, 10764807, 21876188]; SDS [PMID 8999870, 18342636]; SDSL [PMID 8999870, 18342636].
SHMT2 catalyses a step that precedes the step catalysed by SLC32A1 [PMID 8999870]; SPTLC1 [PMID 8999870, 9363775]; SPTLC2 [PMID 8999870, 9363775]; SPTLC3 [PMID 8999870, 9363775]; SPTSSA [PMID 8999870, 9363775]; SRR [PMID 8999870, 11054547].